Asparagine synthetase [glutamine-hydrolyzing] 1 (ASN1, YPR145W, UniProt P49089); also called Glutamine-dependent asparagine synthetase 1

Organism: Saccharomyces cerevisiae S288C
EC: 6.3.5.4
General function: Involved in asparagine synthase (glutamine-hydrolyzing) activity
Specific function: ATP + L-aspartate + L-glutamine + H(2)O = AMP + diphosphate + L-asparagine + L-glutamate

Reactions
L-Aspartic acid + water + Adenosine triphosphate + L-Glutamine => L-Asparagine + hydron + Adenosine monophosphate + L-Glutamic acid + Pyrophosphate
L-Aspartic acid + Adenosine triphosphate + Ammonium => L-Asparagine + Adenosine monophosphate + Pyrophosphate + hydron
Adenosine triphosphate + L-Aspartic acid + L-Glutamine + water => Adenosine monophosphate + Pyrophosphate + L-Asparagine + L-Glutamic acid
L-Aspartic acid + Adenosine triphosphate + water + L-Glutamine => Adenosine monophosphate + Pyrophosphate + L-Asparagine + L-Glutamic acid + hydron

Pathways
Asparagine metabolism (PW002274); Nitrogen metabolism (PW002504); Alanine, aspartate and glutamate metabolism (ec00250); Nitrogen metabolism (ec00910)

Metabolites
L-Glutamine; Adenosine monophosphate; Adenosine triphosphate; Pyrophosphate; L-Asparagine; L-Glutamic acid; Ammonium; hydron; water; L-Aspartic acid

Gene Ontology
Function: catalytic activity; ligase activity; ligase activity, forming carbon-nitrogen bonds; carbon-nitrogen ligase activity, with glutamine as amido-N-donor; asparagine synthase (glutamine-hydrolyzing) activity
Process: metabolic process; cellular metabolic process; cellular amino acid and derivative metabolic process; cellular amino acid metabolic process; aspartate family amino acid metabolic process; asparagine metabolic process; asparagine biosynthetic process

References
PMID 8951815, PMID 9169875, PMID 17563356, PMID 18407956